Regulon: AraR regulon
Species: Shewanella sp W3-18-1
Database: RegPrecise 3
Biological process: Arabinose utilization
Effector: Arabinose
Regulator family: GntR/Others
Regulator locus tag: Sputw3181_1948
Regulog: AraR - Shewanellaceae
Regulator type: Transcription factor
Regulation mode: repressor
Size: 16 genes in 5 operons
Method: comparative genomics reconstruction; positions are relative to the first gene's start codon

Regulated operons:
Operon omp(Ara)
  Site: ATGTAATACAATACTACTG at -504 (score 5.4)
  omp(Ara) (Sputw3181_1964): Arabinose-regulated TonB-dependent outer membrane receptor
Operon abnA-araL
  Site: CAGTAGTATTGTATTACAT at -88 (score 5.4)
  abnA (Sputw3181_1965): Arabinan endo-1,5-alpha-L-arabinosidase (EC 3.2.1.99)
  araL (Sputw3181_1966): L-arabinolactonase (EC 3.1.1.15)
Operon arb43
  Site: TGGTATTACTATAATACTA at -45 (score 6.1)
  arb43 (Sputw3181_1949): Hypothetical glycoside hydrolase, family 43, similar to arabinosidase
Operon araC-araY-araM-araU-araV-araW-araZ-abfA1
  Site: TAGTATTATAGTAATACCA at -178 (score 6.1)
  araC (Sputw3181_1950): L-arabonate dehydratase (EC 4.2.1.25)
  araY (Sputw3181_1951): predicted L-arabinose 1-dehydrogenase (EC 1.1.1.46)
  araM (Sputw3181_1952): L-arabinose-specific 1-epimerase (mutarotase)
  araU (Sputw3181_1953): Predicted L-arabinose ABC transport system, periplasmic arabinose-binding protein
  araV (Sputw3181_1954): Predicted L-arabinose ABC transport system, ATP-binding protein
  araW (Sputw3181_1955): Predicted L-arabinose ABC transport system, permease protein 1
  araZ (Sputw3181_1956): Predicted L-arabinose ABC transport system, permease protein 2
  abfA1 (Sputw3181_1957): Alpha-L-arabinofuranosidase II precursor (EC 3.2.1.55), periplasmic
Operon araB-araD-araA-araX
  Sites: AAATAATATTGTAATACCA at -107 (score 5.3); TAGTAGTATTGTAGTACTA at -80 (score 6.1)
  araB (Sputw3181_1944): Ribulokinase (EC 2.7.1.16)
  araD (Sputw3181_1945): L-ribulose-5-phosphate 4-epimerase (EC 5.1.3.4)
  araA (Sputw3181_1946): L-arabinose isomerase (EC 5.3.1.4)
  araX (Sputw3181_1947): Hypothetical phosphoglucomutase family hydrolase in arabinose utilization cluster
